Text mining of the figure suggests these Homo sapiens genes: EMD, CTNNB1, RUNX2, APC

Caption: Proposed mechanism of enamel matrix derivative in periodontal regeneration through Wnt/β-catenin signaling pathway activation. In the presence of EMD, BMSCs exhibit enhanced activation of Wnt signaling, which occurs via the binding of Wnt ligands to upregulated membrane receptor complexes that include lipoprotein LRP and Frizzled receptors. This interaction triggers the activation of the intracellular protein Dvl, leading to the inhibition of the β-catenin degradation complex comprised of GSK3-β, Axin, APC and CK1α. As a result, β-catenin is stabilized in the cytoplasm. The accumulated β-catenin subsequently translocates to the nucleus, where it interacts with TCF/LEF transcription factors to upregulate downstream target genes, including osteogenic markers such as Osterix, RUNX2, and COL-1, as well as adhesion molecules like integrin beta and fibronectin. This cascade ultimately promotes cellular proliferation, differentiation, and maturation processes. EMD, enamel matrix derivative; BMSCs, bone marrow mesenchymal stem cells; LPR, lipoprotein receptor-related protein; Dvl, dishevelled; GSK-3β, glycogen synthase kinase 3 beta; APC, adenomatous polyposis coli; CK1α, casein kinase 1 alpha; RUNX2, runt-related transcription factor 2; COL-1, collagen type 1; TCF/LEF, T-cell factor/lymphoid enhancer factor
Paper: Research progress of enamel matrix derivative on periodontal tissue regeneration: a narrative review. Chenyang Xiang, et al. Front Dent Med. 2025;6(NA). PMC12256556, F2
Pathway figure: Enamel matrix derivative in periodontal regeneration through Wnt/Beta-catenin signaling pathway activation
